# myogenic factor 3
KEGG ortholog K09064
Symbol: MYOD1, MYF3

Pathways
  Spinocerebellar ataxia (map05017)

Diseases
  Congenital myopathy (H01810)

Functional classification
  KEGG Orthology (KO) > Brite Hierarchies > Protein families: genetic information processing > Transcription factors
  Transcription factors > Eukaryotic type > Basic helix-loop-helix (bHLH) > Myogenic transcription factors

Genes in model organisms
  Homo sapiens (human): MYOD1
  Mus musculus (house mouse): Myod1
  Rattus norvegicus (rat): Myod1
  Danio rerio (zebrafish): myod1

References
  Tapscott SJ et al. MyoD1: a nuclear phosphoprotein requiring a Myc homology region to convert fibroblasts to myoblasts. Science 242:405-11 (1988) PMID:3175662
  Pearson-White SH. Human MyoD: cDNA and deduced amino acid sequence. Nucleic Acids Res 19:1148 (1991) PMID:1850513
